phenolphthalein diphosphate
Homo sapiens, Comparative Toxicogenomics Database, MeSH C042125

Phenolphthalein diphosphate results in decreased activity of protein:
- AKR1C4 (PMID 8543560)
